# Clasical cadherin to Wnt signaling pathway
KEGG network element N02001, Homo sapiens
Type: Reference

[Definition]
CDH == CDH // CTNNB -> (TCF/LEF+CBP)

[Steps]
Step 1: CDH (CDH1, CDH2, CDH3, CDH4, CDH5, CDH6, CDH7, CDH8, CDH9, CDH10, CDH11, CDH12, CDH13, CDH15, CDH16, CDH17, CDH18, CDH19, CDH20, CDH22, CDH23, CDH24, CDH26) forms a complex with CDH.
Step 2: CDH has lost its interaction with CTNNB (CTNNB1).
Step 3: CTNNB activates (TCF/LEF+CBP) ((TCF7, TCF7L1, TCF7L2, LEF1)+(CREBBP, EP300)).

[Genes]
- CDH1; cadherin 1 (GeneID 999)
- CDH2; cadherin 2 (GeneID 1000)
- CDH3; cadherin 3 (GeneID 1001)
- CDH4; cadherin 4 (GeneID 1002)
- CDH5; cadherin 5 (GeneID 1003)
- CDH6; cadherin 6 (GeneID 1004)
- CDH7; cadherin 7 (GeneID 1005)
- CDH8; cadherin 8 (GeneID 1006)
- CDH9; cadherin 9 (GeneID 1007)
- CDH10; cadherin 10 (GeneID 1008)
- CDH11; cadherin 11 (GeneID 1009)
- CDH12; cadherin 12 (GeneID 1010)
- CDH13; cadherin 13 (GeneID 1012)
- CDH15; cadherin 15 (GeneID 1013)
- CDH16; cadherin 16 (GeneID 1014)
- CDH17; cadherin 17 (GeneID 1015)
- CDH18; cadherin 18 (GeneID 1016)
- CDH19; cadherin 19 (GeneID 28513)
- CDH20; cadherin 20 (GeneID 28316)
- CDH22; cadherin 22 (GeneID 64405)
- CDH23; cadherin related 23 (GeneID 64072)
- CDH24; cadherin 24 (GeneID 64403)
- CDH26; cadherin 26 (GeneID 60437)
- CTNNB1; catenin beta 1 (GeneID 1499)
- TCF7; transcription factor 7 (GeneID 6932)
- TCF7L1; transcription factor 7 like 1 (GeneID 83439)
- TCF7L2; transcription factor 7 like 2 (GeneID 6934)
- LEF1; lymphoid enhancer binding factor 1 (GeneID 51176)
- CREBBP; CREB binding lysine acetyltransferase (GeneID 1387)
- EP300; EP300 lysine acetyltransferase (GeneID 2033)

[Network maps]
- Cadherin signaling (nt06549)

[Pathways]
- Cadherin signaling (hsa04519)

[References]
- Lin WH et al. Cadherins and catenins in cancer: connecting cancer pathways and tumor microenvironment. Front Cell Dev Biol 11:1137013 (2023) doi:10.3389/fcell.2023.1137013
